Pathway figure: Illustration showing how the CaMKII–MK2 pathway may exacerbate hyperglycaemia and hyperinsulinaemia in obesity
Paper: Calcium signalling and ER stress in insulin resistance and atherosclerosis. L. Ozcan, et al. J Intern Med. ;280(5):457-464. PMC5083967, F2

Caption: Illustration showing how the CaMKII–MK2 pathway may exacerbate hyperglycaemia and hyperinsulinaemia in obesity. Obesity-induced activation of CaMKII increases hepatic glucose production through regulating the nuclear localization of FoxO1. Activated CaMKII also alters hepatic insulin signalling through HDAC4–DACH1-mediated activation of the ATF4–TRB3 pathway which further exacerbates hyperglycaemia and hyperinsulinaemia. PKA, protein kinase A; IP3R, inositol triphosphate receptor; SERCA, sarco(endo)plasmic reticulum calcium-adenosine triphosphatase; CaMKII, calcium/calmodulin-dependent protein kinase II; p38, p38 mitogen-activated protein kinase; MK2, mitogen-activated protein kinase-activated protein kinase 2; FoxO1, forkhead box protein O1; p-HDAC4, phosphorylated-histone deacetylase 4; DACH1, dachshund homolog 1; ATF6, activating transcription factor 6; p58IPK, double-stranded RNA-activated protein kinase inhibitor; protein kinase RNA-like ER kinase; Trb3, Tribbles homolog 3.
